Organism: Edwardsiella ictaluri (strain 93-146)

Sub-pathway: (S)-tetrahydrodipicolinate from L-aspartate
Step 3 of 4: 4-hydroxy-tetrahydrodipicolinate synthase, gene dapA (NT01EI_1200), UniProt C5B7A2, EC 4.3.3.7
  L-aspartate 4-semialdehyde + pyruvate = (2S,4S)-4-hydroxy-2,3,4,5-tetrahydrodipicolinate + H2O + H(+) [RHEA:34171]
  Location: Cytoplasm
  Function: Catalyzes the condensation of (S)-aspartate-beta-semialdehyde [(S)-ASA] and pyruvate to 4-hydroxy-tetrahydrodipicolinate (HTPA).
  Evidence for the pathway: by sequence model
Step 4 of 4: 4-hydroxy-tetrahydrodipicolinate reductase, gene dapB (NT01EI_0687), UniProt C5B7N2, EC 1.17.1.8
  (S)-2,3,4,5-tetrahydrodipicolinate + NAD(+) + H2O = (2S,4S)-4-hydroxy-2,3,4,5-tetrahydrodipicolinate + NADH + H(+) [RHEA:35323]
  (S)-2,3,4,5-tetrahydrodipicolinate + NADP(+) + H2O = (2S,4S)-4-hydroxy-2,3,4,5-tetrahydrodipicolinate + NADPH + H(+) [RHEA:35331]
  Location: Cytoplasm
  Function: Catalyzes the conversion of 4-hydroxy-tetrahydrodipicolinate (HTPA) to tetrahydrodipicolinate.
  Evidence for the pathway: by sequence model

Sub-pathway: LL-2,6-diaminopimelate from (S)-tetrahydrodipicolinate (succinylase route)
Step 1 of 3: 2,3,4,5-tetrahydropyridine-2,6-dicarboxylate N-succinyltransferase, gene dapD (NT01EI_0833), UniProt C5BHB3, EC 2.3.1.117
  (S)-2,3,4,5-tetrahydrodipicolinate + succinyl-CoA + H2O = (S)-2-succinylamino-6-oxoheptanedioate + CoA [RHEA:17325]
  Location: Cytoplasm
  Evidence for the pathway: by sequence model

Sub-pathway: DL-2,6-diaminopimelate from LL-2,6-diaminopimelate
Step 1 of 1: Diaminopimelate epimerase, gene dapF (NT01EI_0114), UniProt C5BBD4, EC 5.1.1.7
  (2S,6S)-2,6-diaminopimelate = meso-2,6-diaminopimelate [RHEA:15393]
  Location: Cytoplasm
  Function: Catalyzes the stereoinversion of LL-2,6-diaminopimelate (L,L-DAP) to meso-diaminopimelate (meso-DAP), a precursor of L-lysine and an essential component of the bacterial peptidoglycan.
  Evidence for the pathway: by sequence model

Pathway: L-lysine biosynthesis via DAP pathway (amino-acid biosynthesis) in Edwardsiella ictaluri (strain 93-146).
